Chlorfenprop-methyl
KEGG compound C19115

Properties
- Formula: C10H10Cl2O2
- Exact mass: 232.0058
- Mol weight: 233.09

Classification
- Pesticides > Obsolete pesticides > Herbicides > Others

Cross-references
- CAS: 14437-17-3
- PubChem: 124489787
